Target: THRB
Organism: Homo sapiens
Identifier: P10828
Protein name: Thyroid hormone receptor beta

Regulation collected from pathway and interaction resources:
1. RXRA (Retinoic acid receptor RXR-alpha) activates THRB [HINT, HPRD, Lit-BM-17, SIGNOR, SignaLink3; PMID 19211732, 19422879, 26289479, 7746322, 9162076, 9171239, 9368056, 9415406, 9582446, 15604093, 10976919, 23331499, 8408652]
2. RXRG (Retinoic acid receptor RXR-gamma) activates THRB [HPRD, SignaLink3; PMID 15604093, 9794455, 10976919, 23331499]
3. RXRB (Retinoic acid receptor RXR-beta) activates THRB [HPRD, SIGNOR, SignaLink3; PMID 15604093, 10976919, 23331499]
4. NR0B2 (Nuclear receptor subfamily 0 group B member 2) activates THRB [SignaLink3; PMID 11368516, 23331499]
5. NR2F6 (Nuclear receptor subfamily 2 group F member 6) activates THRB [HPRD, Lit-BM-17, MPPI, SignaLink3; PMID 10713182, 23331499]
6. ACVR1 (Activin receptor type-1) acts on THRB [HPRD, PhosphoPoint; PMID 9267036]
7. ASXL3 (Putative Polycomb group protein ASXL3) inhibits THRB [SIGNOR; PMID 25450400]
8. MAPK1 (Mitogen-activated protein kinase 1) inhibits (majority of sources) or activates THRB [KEGG, PhosphoSite, SIGNOR, iPTMnet, phosphoELM; PMID 12809513]
9. MAPK3 (Mitogen-activated protein kinase 3) inhibits THRB [PhosphoSite, SIGNOR, iPTMnet, phosphoELM; PMID 12809513]
10. SRC (Proto-oncogene tyrosine-protein kinase Src) acts on THRB [InnateDB, PhosphoSite, iPTMnet; PMID 15249124]
11. TRIP11 (Thyroid receptor-interacting protein 11) activates THRB [SIGNOR; PMID 9256431]
12. Signalling regulators without a cited paper, each acts on THRB: DIO3+TG [CellChatDB, CellPhoneDB]
13. Signalling regulators without a cited paper, each activates THRB: EPHB2 [KEGG]
14. THRB (Thyroid hormone receptor beta) induces transcription of THRB [ExTRI, NTNU.Curated; PMID 1339272, 16236718]
15. AR (Androgen receptor) regulates transcription of THRB [HTRIdb; PMID 20610535]
16. NEUROD1 (Neurogenic differentiation factor 1) induces transcription of THRB [GEREDB, Pavlidis2021; PMID 18199774]
17. POU1F1 (Pituitary-specific positive transcription factor 1) induces transcription of THRB [ExTRI, GEREDB, NTNU.Curated; PMID 8798664]
18. POU2F1 (POU domain, class 2, transcription factor 1) represses transcription of THRB [ExTRI, GEREDB, NTNU.Curated, ReMap, DoRothEA confidence D; PMID 9220031]
19. hsa-miR-155-5p targets the mRNA of THRB [miRTarBase; PMID 24849932]
20. hsa-miR-204-5p targets the mRNA of THRB [miRTarBase; PMID 20691260]
21. hsa-miR-27a targets the mRNA of THRB [miRTarBase; PMID 21149577]
22. hsa-miR-425-5p targets the mRNA of THRB [miRTarBase; PMID 24849932]
23. hsa-miR-452 targets the mRNA of THRB [miRTarBase; PMID 24440748]
24. Small molecules without a cited paper, each acts on THRB: 30323, 31703, 42890, 457193 [CancerDrugsDB]
25. Phosphorylation at Ser142 by MAPK3 [KEA, PhosphoSite, SIGNOR, phosphoELM; PMID 12809513]; MAPK1 [KEA, PhosphoSite, SIGNOR, phosphoELM; PMID 12809513]
26. Phosphorylation at Tyr406 by SRC [PhosphoSite]
27. Binding partners, no direction known: ATP2A1 [KEGG]; CNOT1 [HPRD, SPIKE; PMID 16778766]; COPS2 [HINT, HPRD, MPPI; PMID 10207062, 10713076, 7776974]; DSC1 [KEGG]; GATA4 [KEGG]; MED1 [HPRD, InnateDB; PMID 9325263, 10891484]; MED21 [HPRD, InnateDB; PMID 15249124]; MYC [KEGG]; NCOA1 [HINT, HPRD, Lit-BM-17; PMID 10454579, 11435616, 23975195, 9121466, 9171239, 9751500, 12612084, 15249124, 15604093]; NCOA2 [HINT, HPRD, Lit-BM-17; PMID 11435616, 11518802, 26289479, 31655060, 35507418, 9920895, 12612084]; NCOA3 [BioGRID, HINT, HPRD, Lit-BM-17; PMID 20956942, 9346901, 15604093]; NCOA6 [HINT, HPRD, Lit-BM-17, SPIKE; PMID 10567404, 10823961, 10866662, 11158331, 11773444, 17145710]; NCOR1 [BioGRID, HINT, HPRD, Lit-BM-17; PMID 14985366, 25572392, 11903058, 15336696, 17242407, 19211732, 7566114, 9121466, 12799135, 16464943]; NCOR2 [HINT, HPRD, IntAct, Lit-BM-17; PMID 11518802, 19211732, 9415406, 9751500, 9878542, 20956942, 9605924, 17242407]; PLB1 [KEGG]; PRMT2 [HPRD, SPIKE; PMID 12039952, 17145710]; PSMC5 [BioGRID, HINT, HPRD, Lit-BM-17, SPIKE; PMID 7870181, 9368056, 15604093, 16713569]; RCAN1 [KEGG]; RCN1 [KEGG]; SETD2 [KEGG]; THRB [HINT, HPRD; PMID 12565933, 17823305, 18798561, 19422879, 9162076, 9751500, 10567404]; TP53 [BioGRID, HPRD, SPIKE; PMID 11258898, 8633054, 16713569]; TRIP4 [HPRD, Lit-BM-17; PMID 10454579, 7776974]; TRIP6 [HPRD, SPIKE; PMID 7776974, 16713569]; WNT4 [KEGG]

Intercellular roles and location: intracellular, receptor
NetPath pathways: Prolactin
SignaLink pathways: Nuclear hormone receptor